Organism: Escherichia coli O157:H7 (strain EC4115 / EHEC)

Sub-pathway: 1,4-dihydroxy-2-naphthoate from chorismate
Step 2 of 7: 2-succinyl-5-enolpyruvyl-6-hydroxy-3-cyclohexene-1-carboxylate synthase, gene menD (ECH74115_3406), UniProt B5YXQ8, EC 2.2.1.9
  isochorismate + 2-oxoglutarate + H(+) = 5-enolpyruvoyl-6-hydroxy-2-succinyl-cyclohex-3-ene-1-carboxylate + CO2 [RHEA:25593]
  Cofactors: Mg(2+), Mn(2+), thiamine diphosphate
  Evidence for the pathway: by sequence model
Step 3 of 7: 2-succinyl-6-hydroxy-2,4-cyclohexadiene-1-carboxylate synthase, gene menH (ECH74115_3405), UniProt B5YXQ7, EC 4.2.99.20
  5-enolpyruvoyl-6-hydroxy-2-succinyl-cyclohex-3-ene-1-carboxylate = (1R,6R)-6-hydroxy-2-succinyl-cyclohexa-2,4-diene-1-carboxylate + pyruvate [RHEA:25597]
  Evidence for the pathway: by sequence model
Step 4 of 7: o-succinylbenzoate synthase, gene menC (ECH74115_3403), UniProt B5YXQ5, EC 4.2.1.113
  (1R,6R)-6-hydroxy-2-succinyl-cyclohexa-2,4-diene-1-carboxylate = 2-succinylbenzoate + H2O [RHEA:10196]
  Cofactors: a divalent metal cation
  Function: Converts 2-succinyl-6-hydroxy-2,4-cyclohexadiene-1-carboxylate (SHCHC) to 2-succinylbenzoate (OSB).
  Evidence for the pathway: by sequence model

Pathway: 1,4-dihydroxy-2-naphthoate biosynthesis (quinol/quinone metabolism) in Escherichia coli O157:H7 (strain EC4115 / EHEC).
